# The λ Holin S (λ Holin) Family (TC 1.E.2)

Transporter Classification Database family. Class 1: Channels/Pores; subclass 1.E: Holins. Superfamily: Holin Holin III Superfamily. 32 transport systems.

1.E.2.1.1  Lysis protein S of phage lambda, holin S105. The lambda-holin protein can mediate a caspase-independent non-apoptotic mode of cell death (Agu et al. 2007). Topological class I with three TMSs. The N-terminus is outside and the C-terminus is inside (Graschopf and Bläsi 1999; Gründling et al. 2000). Nearly identical to the holin of Shigella phage Sf6 (Dover et al. 2016). It lambda protein has a three-helix topology with an unstructured C-terminal domain, as well as at least one interface on TMS1 which is exposed to the lumen of the hole, and a highly constrained steric environment suggestive of a tight helical packing interface at TMS2 (Morris et al. 2023).
  Example: Lysis protein S (105 aas; spP03705) [Phage lambda]
  Protein: S (P03705) - Antiholin - Escherichia phage lambda (Bacteriophage lambda) - 2 TMS - Host cell inner membrane / Multi-pass membrane protein
  PMIDs: 6221115, 2943725
  Pfam: PF05106

1.E.2.1.2  Lysis protein 13, gp65 of enterobacterial phage P22.
  Example: Lysis protein 13 (108 aas; spP09962) [Phage P22]
  Protein: 13 (P09962) - Antiholin - Salmonella phage P22 (Bacteriophage P22) - 2 TMS - Host cell inner membrane / Multi-pass membrane protein
  PMIDs: 2998005, 11053393, 12562822
  Pfam: PF05106

1.E.2.1.3  Hypothetical lysis proteinHaemophilus influenzaeHypothetical lysis protein (118 aas; spP44188)
  Protein: HI_1416 (P44188) - Uncharacterized protein HI_1416 - Haemophilus influenzae (strain ATCC 51907 / DSM 11121 / KW20 / Rd) - 3 TMS - Host cell inner membrane / Multi-pass membrane protein
  PMIDs: 7542800
  Pfam: PF05106

1.E.2.1.4  Hol-1 of lysogenic Xenorhabdus nematophila (Brillard et al., 2003)
  Example: Hol-1 of lysogenic Xenorhabdus nematophila (CAB58444) [Lysogenic proteobacterium]
  Protein: Q9RIH4 - Hol-1 - Xenorhabdus nematophilus - 1 TMS - Secreted
  PMIDs: 12583905
  Pfam: PF05106

1.E.2.1.5  Putative holin
  Example: Putative holin of Pseudomonas syringae [Proteobacteria]
  Protein: E2MMB5 - Holin - Pseudomonas syringae pv. tomato T1 - 3 TMS

1.E.2.1.6  Putative holin
  Example: Putative holin of Klebsiella oxytoca [Proteobacteria]
  Protein: H3LPG4 - Lambda family phage holin - Klebsiella oxytoca 10-5243 - 3 TMS

1.E.2.1.7  Putative holin
  Example: Putative holin of Pantoea sp. [Proteobacteria]
  Protein: E6WEN0 - Phage holin, lambda family - Pantoea sp. (strain At-9b) - 3 TMS

1.E.2.1.8  Putative holin
  Example: Putative holin of Actinobacillus succinogenes [Proteobacteria]
  Protein: A6VNP3 - Phage holin, lambda family - Actinobacillus succinogenes (strain ATCC 55618 / 130Z) - 2 TMS

1.E.2.1.9  Putative phage-like holin of 112 aas and 3 TMSs
  Example: putative holin of Hamiltonella defensa subsp. Acyrthosiphon pisum [γ-Proteobacteria]
  Protein: C4K4W6 - Putative phage holin - Hamiltonella defensa subsp. Acyrthosiphon pisum (strain 5AT) - 3 TMS

1.E.2.1.10  Holin of 108 aas; the gene is in a prophage genome adjacent to genes encouding a lysozyme inhibitor and a lytic protein.
  Example: Holin of E. coli [Proteobacteria]
  Protein: B7NA39 - Holin - Escherichia coli O17:K52:H18 (strain UMN026 / ExPEC) - 3 TMS

1.E.2.1.11  Holin (N-terminal 100 aas) fused to a D-alanyl-D-alanine carboxypeptidase (C-terminal 138 aas). The protein is 238 aas in length with 3 N-terminal TMSs.
  Example: Fusion holin of Serratia odorifera [Proteobacteria]
  Protein: D4E385 - Phage holin, lambda family - Serratia odorifera DSM 4582 - 3 TMS

1.E.2.1.12  Putative holin of 96 aas and 3 TMSs.
  Example: Holin of Acinetobacter proteolyticus
  Protein: OEY96124 - OEY96124.1 holin - Acinetobacter proteolyticus - 3 TMS

1.E.2.1.13  Holin, lambda family, of 108 aas and 3 TMSs, ChiW (Hamilton et al. 2014). It is involved (possibly indirectly) in chitinase secretion (Costa et al. 2019).
  Example: Holin of Serratia marcescens
  Substrates: protein
  Protein: WP_004936551.1 - MULTISPECIES: phage holin, lambda family - Serratia - 3 TMS

1.E.2.1.14  Holin of 110 aas and 3 TMSs (Czajkowski 2019).
  Example: Holin of Pectobacterium zantedeschiae
  Substrates: protein
  Protein: RYC44622.1 - phage holin, lambda family - Pectobacterium zantedeschiae - 3 TMS

1.E.2.1.15  Holin of 110 aas with 3 TMSs.
  Example: Holin of Enterobacter cloacae
  Substrates: protein
  Protein: BBW33471.1 - holin - Enterobacter cloacae - 3 TMS

1.E.2.1.16  
  Substrates: molecule
  Protein: YP_010845020.1

1.E.2.2.1  Helicobacter phage 1961P holin_3 superfamily protein
  Example: Helicobacter phage 1961P holin [Proteobacterial viruses]
  Protein: I6P4V0 - Phage holin3 superfamily protein - Helicobacter phage 1961P - 3 TMS

1.E.2.2.2  Putative holin
  Example: Putative holin of Campylobacter concisus [Proteobacteria]
  Protein: A7ZFD7 - Putative uncharacterized protein - Campylobacter concisus (strain 13826) - 3 TMS

1.E.2.2.3  Putative holin
  Example: Putative holin of Campylobacter jejuni [Proteobacteria]
  Protein: E6RW96 - Putative uncharacterized protein - Campylobacter jejuni subsp. jejuni (strain S3) - 3 TMS

1.E.2.2.4  Putative holin
  Example: Putative holin of Arcobacter butzleri [Proteobacteria]
  Protein: E6L602 - Putative uncharacterized protein - Arcobacter butzleri JV22 - 3 TMS

1.E.2.3.1  Phage-holin-3 superfamily (CDD) member of 72 aas and possibly 1-2 TMSs. Therre were no obvious homologues in the NCBI database as of 3/3/14. However, rseidues 9 - 54 in this protein match residues 9 - 54 in TC# 1.E.2.1.1 with 35% identity and 46% similarity with no gaps.
  Example: Putative holin of Cyanothece sp. PCC 7425 [Cyanobacteria]
  Protein: B8HX24 - Uncharacterized protein - Cyanothece sp. (strain PCC 7425 / ATCC 29141)

1.E.2.3.2  Uncharacterized protein of 71 aas and 1 or 2 TMSs
  Example: UP of Nostoc linckia
  Protein: WP_190656510.1 - hypothetical protein - Nostoc linckia

1.E.2.3.3  Uncharacterized protein of 83 aas and 1 TMS.
  Example: UP of Oculatella sp. FACHB-28
  Protein: WP_190644422.1 - hypothetical protein - Oculatella sp. FACHB-28

1.E.2.3.4  Uncharacterized protein of 72 aas and 1 or 2 TMSs.
  Example: UP of Calothrix brevissima
  Protein: BAY67089.1 - hypothetical protein NIES22_72520 (plasmid) - Calothrix brevissima NIES-22

1.E.2.3.5  Uncharacterized protein of 61 aas and 1 or 2 TMSs.
  Example: UP of Leptolyngbya sp. FACHB-321
  Protein: WP_190511869.1 - hypothetical protein - Leptolyngbya sp. FACHB-321

1.E.2.3.6  Uncharacterized protein of 68 aas and 1 or 2 TMSs.
  Example: UP of Flavobacterium sp. CLA17
  Protein: WP_171577162.1 - hypothetical protein - Flavobacterium sp. CLA17

1.E.2.3.7  Uncharacterized protein of 64 aas and 1 TMS
  Example: UP of Desertifilum sp. SIO1I2
  Protein: NES94688.1 - hypothetical protein F6K32_05565 - Desertifilum sp. SIO1I2

1.E.2.3.8  Uncharacterized protein of 71 aas and 1 or 2 TMSs.
  Example: UP of Trichocoleus sp. FACHB-591
  Protein: WP_190549107.1 - hypothetical protein - Trichocoleus sp. FACHB-591

1.E.2.4.1  Putative holin of 93 aas and 3 TMSs (Zampara et al. 2020).
  Example: Holin of Campylobacter phage F375
  Substrates: molecule
  Protein: QPX65640.1 - holin - Campylobacter phage F375 - 3 TMS

1.E.2.4.2  Uncharacterized protein of 101 aas and 3 TMSs in a 1 + 2 TMS arrangement.
  Example: UP of Campylobacter sp. LR286c
  Protein: WP_150140976 - WP_150140976.1 hypothetical protein - Campylobacter sp. LR286c - 3 TMS

1.E.2.4.3  Phage holin family protein of 111 aas and 3 TMSs in a 1 + 2 TMS arrangement.
  Example: Holin of Helicobacter japonicus
  Protein: WP_052061192.1 - phage holin family protein - Helicobacter japonicus - 3 TMS

1.E.2.4.4  Uncharacterized protein of 113 aas and 3 TMSs in a 1 + 2 TMS arrangement.
  Example: UP of Campylobacter troglodytis
  Protein: WP_142694013.1 - hypothetical protein - Campylobacter troglodytis - 3 TMS